SBML model, repository egonw/xenobiotic-metabolism: WP699
Converted automatically from a diagram. The converter did not recognize some arrows, so a reaction below may stand for an inhibition or another kind of link.

Publication: PMID 16970545, PMID 10506113, PMID 16584116, PMID 12067245, PMID 11409944, PMID 18949601, PMID 11440964, PMID 12724730

Metabolic Process '''Aflatoxins''' are naturally occurring [[wikipedia:mycotoxin|mycotoxin]]s that are produced by many species of ''[[wikipedia:Aspergillus|Aspergillus]]'', a [[wikipedia:fungus|fungus]], most notably ''[[wikipedia:Aspergillus flavus|Aspergillus flavus]]'' and ''[[wikipedia:Aspergillus parasiticus|Aspergillus parasiticus]]''. After entering the body, aflatoxins are metabolized by the liver to a reactive intermediate, aflatoxin M1, an [[wikipedia:epoxide|epoxide]]. Aflatoxin B1 is considered the most toxic and is produced by both Aspergillus flavus and Aspergillus parasiticus.
Source: [[wikipedia:Aflatoxin|Wikipedia]]
Proteins on this pathway have targeted assays available via the [https://assays.cancer.gov/available_assays?wp_id=WP699 CPTAC Assay Portal]
[ARROW:c5b41] Invalid interaction type as an input to reaction. [Label:e8dd5] Label cannot be part of reaction. Tranforming to Unknown


Species
- Aflatoxin B1 C6-monoalcohol: symbol species_0; initial 0
- Aflatoxin Q1: symbol species_1; initial 0; PubChem 104757
- Aflatoxin B1 C8-monoaldehyde: symbol species_2; initial 0
- Aflatoxin B1 C8-monoalcohol: symbol species_3; initial 0
- CYP1A2: symbol species_4; initial 0; Ensembl ENSG00000140505
- EPHX1: symbol species_5; initial 0; Ensembl ENSG00000143819
- DNA adducts: symbol species_6; initial 0
- CYP2A13: symbol species_7; initial 0; Ensembl ENSG00000197838
- GSTT1: symbol species_8; initial 0; Ensembl ENSG00000277656
- GSTM1: symbol species_9; initial 0; Ensembl ENSG00000134184
- CYP1A2: symbol species_10; initial 0; Ensembl ENSG00000140505
- c62a4: symbol species_11; initial 0
- Aflatoxin-endo-B1-8,9-epoxide: symbol species_12; initial 0
- AKR7A3: symbol species_13; initial 0; Ensembl ENSG00000162482
- Aflatoxin B1 C6-monoaldehyde: symbol species_14; initial 0
- CYP3A4: symbol species_15; initial 0; Ensembl ENSG00000160868
- CYP2A13: symbol species_16; initial 0; Ensembl ENSG00000197838
- Aflatoxin B1 dialdehyde: symbol species_17; initial 0; CHEBI:53107
- CYP3A4: symbol species_18; initial 0; Ensembl ENSG00000160868
- Aflatoxin B1 exo-8,9-epoxide-GSH: symbol species_19; initial 0; PubChem 5486953
- aflatoxin B1: symbol species_20; initial 0; HMDB HMDB0006552
- bf33d: symbol species_21; initial 0
- a440e: symbol species_22; initial 0
- Aflatoxin B1 8,9-dihydrodiol: symbol species_23; initial 0; CHEBI:53106
- Aflatoxin B1-6,8-dialcohol: symbol species_24; initial 0
- AKR7A2: symbol species_25; initial 0; Ensembl ENSG00000053371
- Aflatoxin B1 exo-8,9-epoxide: symbol species_26; initial 0; HMDB HMDB0006558
- Aflatoxin M1: symbol species_27; initial 0; PubChem 15558498
- Aflatoxin M1 epoxide: symbol species_28; initial 0

Reactions
1. f316a (biochemical reaction): aflatoxin B1 + CYP1A2 (species_10) => Aflatoxin M1
2. bcf85 (biochemical reaction): aflatoxin B1 + CYP1A2 (species_10) => Aflatoxin-endo-B1-8,9-epoxide
3. fcfc8 (biochemical reaction): Aflatoxin B1 exo-8,9-epoxide => Aflatoxin B1 8,9-dihydrodiol
   modifier: EPHX1
4. a9ec0 (biochemical reaction): aflatoxin B1 + CYP3A4 (species_15) => Aflatoxin Q1
5. c8ae1 (biochemical reaction): Aflatoxin B1 exo-8,9-epoxide + c62a4 => Aflatoxin B1 exo-8,9-epoxide-GSH
6. d2ea3 (biochemical reaction): aflatoxin B1 + bf33d => Aflatoxin B1 exo-8,9-epoxide
   PMID 16815959, PMID 16385575
7. badb2 (biochemical reaction): Aflatoxin B1 C8-monoalcohol => Aflatoxin B1-6,8-dialcohol
8. ca368 (biochemical reaction): Aflatoxin M1 + CYP2A13 (species_7) => Aflatoxin M1 epoxide
   PMID 16815959, PMID 16385575
9. cfb30 (biochemical reaction): Aflatoxin B1 dialdehyde + a440e => Aflatoxin B1 C8-monoaldehyde
10. dccb8 (biochemical reaction): Aflatoxin B1 C6-monoaldehyde => Aflatoxin B1 C6-monoalcohol
11. a0fce (biochemical reaction): Aflatoxin B1 8,9-dihydrodiol <=> Aflatoxin B1 dialdehyde
12. b30fd (biochemical reaction): Aflatoxin B1 C8-monoaldehyde => Aflatoxin B1 C8-monoalcohol
13. ae829 (catalysis): Aflatoxin B1 exo-8,9-epoxide => DNA adducts
14. f1e7e (biochemical reaction): Aflatoxin B1 C6-monoalcohol => Aflatoxin B1-6,8-dialcohol
15. ccbaa (biochemical reaction): Aflatoxin B1 dialdehyde + a440e => Aflatoxin B1 C6-monoaldehyde